Pathway figure: Wnt signaling interacts with intercellular junction components
Paper: Diverse microRNAs with convergent functions regulate tumorigenesis. MIN-YAN ZHU, et al. Oncol Lett. 2016 Feb;11(2):915-920. PMC4734215, F1
Text mining of the figure suggests these Homo sapiens genes: WNT8A, WNT8B, SOAT1, CDH1, WNT11, WNT2B, RASA1, WNT10B, WNT7B, WNT16, WNT3A, WNT2, WNT9B, WNT5A, WNT9A, WNT7A, WNT3, WNT4, WNT6, WNT1, WNT5B, WNT10A

Caption: Wnt signaling interacts with intercellular junction components. β-catenin is involved in Wnt signaling and focal adhesions. β-catenin is a key downstream target of the Wnt signaling pathway and is also an important part of intercellular junctions. The loss of cell-cell contact in the epithelium leads to the formation of cancer cells, which is the initial stage of the metastatic process. Miscellaneous miRs from previous screens discussed in the present review were identified to be involved in this complicated network. Wnt, wingless-related integration site; miR, microRNA; β-cat, β-catenin; α-cat, α-catenin; Frz, frizzy.
